Anemia, Hypochromic Microcytic, With Iron Overload
Organism: Homo sapiens
Source: DisGeNet, disease

Members (2):
- SLC11A2, STEAP3